Actr1a: innate immunity interactions
Curated in InnateDB. Organism: Mus musculus.

Eed physically associates with Actr1a (physical association). coimmunoprecipitation, stem cell, embryo, PMID 24457600